γ-linolenate biosynthesis II (animals)

Organisms with evidence: Saccharomyces cerevisiae, Homo sapiens, Ostreococcus tauri
Source: MetaCyc

Reaction steps:
1. linoleate + coenzyme A + ATP => linoleoyl-CoA + diphosphate + AMP (EC 6.2.1.3; RXN-9673)
   enzyme: acyl-CoA synthetase [Saccharomyces cerevisiae], encoded by FAA2 (YER015W); located in peroxisomal membrane
   enzyme: Very long-chain acyl-CoA synthetase [Homo sapiens], encoded by SLC27A2 (O14975); located in peroxisomal membrane, endoplasmic reticulum, peroxisomal lumen
   enzyme: linoleate:CoA ligase (AMP-forming) [Homo sapiens], encoded by ACSL1 (P33121)
2. linoleoyl-CoA + oxygen + 2 ferrocytochrome b5 + 2 H+ => γ-linolenoyl-CoA + 2 H2O + 2 ferricytochrome b5 (EC 1.14.19.3; 1.14.19.3-RXN)
   enzyme: linoleoyl-CoA 6-desaturase [Ostreococcus tauri], encoded by d6 (Q4JDG7)
   enzyme: linoleoyl-CoA 6-desaturase [Homo sapiens], encoded by FADS2 (O95864); located in endoplasmic reticulum membrane, plasma membrane (sensu Animalia)

Genes (5): FAA2, SLC27A2, ACSL1, d6, FADS2

Identifier: PWY-6000
Synonyms: γ-linolenate biosynthesis II (animals)
Pathway class: γ-Linolenate Biosynthesis
Part of: arachidonate biosynthesis III (6-desaturase, mammals)
Expected taxonomic range: Opisthokonta
Key reactions: linoleoyl-CoA 6-desaturase
